alpha-L-Rha-(1->2)-alpha-L-Rha-(1->3)-alpha-L-Rha-(1->2)-alpha-L-Rha-(1->3)-alpha-D-GlcNAc-PP-Und (cpd47295) in ModelSEED biochemistry

formula C87H143NO28P2, charge -2, mass 1713.024; SMILES CC(=O)N[C@H]1[C@@H](OP(=O)([O-])OP(=O)([O-])OC/C=C(/C)CC/C=C(/C)CC/C=C(/C)CC/C=C(/C)CC/C=C(/C)CC/C=C(/C)CC/C=C(/C)CC/C=C(/C)CC/C=C(\C)CC/C=C(\C)CCC=C(C)C)O[C@H](CO)[C@@H](O)[C@@H]1O[C@@H]1O[C@@H](C)[C@H](O)[C@@H](O)[C@H]1O[C@@H]1O[C@@H](C)[C@H](O)[C@@H](O[C@@H]2O[C@@H](C)[C@H](O)[C@@H](O)[C@H]2O[C@@H]2O[C@@H](C)[C@H](O)[C@@H](O)[C@H]2O)[C@H]1O; InChIKey RGIBLGVTNYMSNL-PYEIRFLUSA-L

Synonyms: alpha-L-rhamnopyranosyl-(1->2)-alpha-L-rhamnopyranosyl-(1->3)-alpha-L-rhamnopyranosyl-(1->2)-alpha-L-rhamnopyranosyl-(1->3)-N-acetyl-alpha-D-glucosaminyl-diphospho-ditrans,octacis-undecaprenol

MetaCyc CPD-23868

Formed in:
- dTDP-rhamnose + alpha-L-Rha-(1->3)-alpha-L-Rha-(1->2)-alpha-L-Rha-(1->3)-alpha-D-GlcNAc-PP-Und <=> H+ + dTDP + alpha-L-Rha-(1->2)-alpha-L-Rha-(1->3)-alpha-L-Rha-(1->2)-alpha-L-Rha-(1->3)-alpha-D-GlcNAc-PP-Und (rxn59630)
Consumed in:
- UDP-2-acetamido-2-deoxy-alpha-D-galacturonamide + alpha-L-Rha-(1->2)-alpha-L-Rha-(1->3)-alpha-L-Rha-(1->2)-alpha-L-Rha-(1->3)-alpha-D-GlcNAc-PP-Und <=> UDP + H+ + alpha-GalNAcAN-(1->2)-alpha-L-Rha-(1->2)-alpha-L-Rha-(1->3)-alpha-L-Rha-(1->2)-alpha-L-Rha-(1->3)-alpha-D-GlcNAc-PP-Und (rxn60397)